laminin, beta 4
KEGG ortholog K06245
Symbol: LAMB4

Pathways
- PI3K-Akt signaling pathway (map04151)
- Focal adhesion (map04510)
- ECM-receptor interaction (map04512)
- Integrin signaling (map04518)
- Toxoplasmosis (map05145)
- Amoebiasis (map05146)
- Human papillomavirus infection (map05165)
- Pathways in cancer (map05200)
- Small cell lung cancer (map05222)

Genes in model organisms
- Homo sapiens (human): LAMB4
- Danio rerio (zebrafish): lamb4

References
- Coble JL et al. Identification of a rare LAMB4 variant associated with familial diverticulitis through exome sequencing. Hum Mol Genet 26:3212-3220 (2017) doi:10.1093/hmg/ddx204
